Organism: Shigella flexneri serotype 5b (strain 8401)

Sub-pathway: indole and pyruvate from L-tryptophan
Step 1 of 1: Tryptophanase, gene tnaA (SFV_3805), UniProt Q0SYP7, EC 4.1.99.1
  L-tryptophan + H2O = indole + pyruvate + NH4(+) [RHEA:19553]
  Cofactors: pyridoxal 5'-phosphate
  Evidence for the pathway: by sequence model

Pathway: L-tryptophan degradation via pyruvate pathway (amino-acid degradation) in Shigella flexneri serotype 5b (strain 8401).
